Organism: Homo sapiens
Source: GPCRdb, subfamily

Members (5):
1. MC1R, MC2R, MC3R, MC4R, MC5R

Category: Melanocortin receptors